Protein: TLX1 (T cell leukemia homeobox 1)
Species: Homo sapiens
Database: PhosphoSitePlus regulatory sites
Protein type: DNA-binding; Oncoprotein
UniProt: P31314

Modified sites with a known effect (1):
- T247 phosphorylation: MTDAQVKtWFQNRRT | domain Homeodomain | function: molecular association, regulation | process: cell cycle regulation; transcription, altered | other binding: DNA (effect not reported) | PMID 20846384
